Organism: Homo sapiens

Regulation collected from pathway and interaction resources:
- AR (Androgen receptor) regulates transcription of [this gene product] [HTRIdb; PMID 20610535]
- hsa-miR-373-3p targets the mRNA of [this gene product] [miRecords; PMID 15685193]
- Binding partners, no direction known: WDR20 [HINT, HuRI, IntAct; PMID 19615732, 27373336, 33961781, 32296183]; WDR48 [BioGRID, HINT, Lit-BM-17; PMID 27650958, 19615732, 27373336, 19075014, 21183687, 24850727, 26462181, 26811477, 27463890]

Intercellular roles and location: intracellular, plasma membrane
NetPath pathways: Notch

Target: USP12
Identifier: O75317
Protein name: Ubiquitin carboxyl-terminal hydrolase 12